Reaction catalysed:
- (S)-4-hydroxymandelonitrile = 4-hydroxybenzaldehyde + hydrogen cyanide
Rhea reactions: (S)-4-hydroxymandelonitrile = 4-hydroxybenzaldehyde + hydrogen cyanide (RHEA:15977)

Swiss-Prot proteins (1 in 1 organisms):
- Sorghum bicolor (Sorghum) (Sorghum vulgare): P52708

This is EC 4.1.2.11, hydroxymandelonitrile lyase.
Other names: (S)-4-hydroxymandelonitrile hydroxybenzaldehyde-lyase; hydroxynitrile lyase
Class: Lyases (EC 4.-.-.-) > Carbon-carbon lyases (EC 4.1.-.-) > Aldehyde-lyases (EC 4.1.2.-)
Comments:
- Does not accept aliphatic hydroxynitriles, unlike EC 4.1.2.10, EC 4.1.2.46 and EC 4.1.2.47.
